Organism: Homo sapiens

Receptors in cell-cell communication lists:
- SIGLEC10 (Sialic acid-binding Ig-like lectin 10): listed by Cellinker (via LIANA), NicheNet v2
- PTPRD (Receptor-type tyrosine-protein phosphatase delta): listed by NicheNet v2

Ligand: LRIT2
Protein name: Leucine-rich repeat, immunoglobulin-like domain and transmembrane domain-containing protein 2